EC 2.3.1.226: carboxymethylproline synthase (BRENDA)
Reaction: malonyl-CoA + (S)-1-pyrroline-5-carboxylate + H2O = CoA + (2S,5S)-5-carboxymethylproline + CO2
Class: Transferases > Acyltransferases > Transferring groups other than aminoacyl groups
Synonyms: CarB
BRENDA pathways: (5R)-carbapenem carboxylate biosynthesis; acetate fermentation; acetyl CoA biosynthesis; propionate fermentation
KEGG pathways: Propanoate metabolism; Pyruvate metabolism; beta-Alanine metabolism
MetaCyc pathways: (5R)-carbapenem carboxylate biosynthesis; 2-oxobutanoate degradation II; conversion of succinate to propanoate; curacin A biosynthesis; tetracenomycin C biosynthesis

Protein:
- Pectobacterium carotovorum, Pectobacterium carotovorum GS101 [Batchelar 2008, Gerratana 2004, Hamed 2010, Sorensen 2005, Sleeman 2004, McGowan 1996, Hamed 2011]
- carB (Q9XB60); Pectobacterium carotovorum, Pectobacterium carotovorum subsp. carotovorum [Sleeman 2005, Hamed 2019]
- carB (Q9XB60) (subsp. carotovorum); Pectobacterium carotovorum [Hamed 2015]

Natural substrates and products:
- malonyl-CoA + (S)-1-pyrroline-5-carboxylate + H2O -> CoA + (2S,5S)-5-carboxymethylproline + CO2; Pectobacterium carotovorum, Pectobacterium carotovorum GS101 [Sleeman 2005, McGowan 1996, Hamed 2011]
- malonyl-CoA + (S)-1-pyrroline-5-carboxylate + H2O -> CoA + (2S,5S)-5-carboxymethylproline + CO2 (the enzyme catalyzes committed step in the biosynthesis of (5R)-carbapenem-3-carboxylic acid, the simplest of the medicinally important carbapenem antibiotics); Pectobacterium carotovorum [Batchelar 2008]
- malonyl-CoA + (S)-1-pyrroline-5-carboxylate + H2O -> CoA + (2S,5S)-carboxymethylproline + CO2; Pectobacterium carotovorum [Gerratana 2004]
- malonyl-CoA + (S)-1-pyrroline-5-carboxylate + H2O -> CoA + (2S,5S)-carboxymethylproline + CO2 (the enzyme is involved in the biosynthesis of 1-carbapen-2-em-3-carboxylic acid, a simple beta-lactam antibiotic); Pectobacterium carotovorum [Sleeman 2004]
- malonyl-CoA + L-glutamate-gamma-semialdehyde -> CoA + (2S,5S)-5-carboxymethylproline + CO2; Pectobacterium carotovorum [Sorensen 2005]

Substrates and products:
- CarB catalyzes the independent decarboxylation of malonyl-CoA and methylmalonyl-CoA and the hydrolysis of CoA esters such as acetyl-CoA and propionyl-CoA; Pectobacterium carotovorum [Gerratana 2004]
- no activity with L-2-aminosuberate semialdehyde (wild-type enzyme and mutant enzyme H229A); Pectobacterium carotovorum [Hamed 2010]
- ethylmalonyl-CoA + (2S,5S)-carboxymethylproline + CO2 -> CoA + (2S,5S,6R)-6-ethyl-5-carboxymethylproline (the substrate is an equilibrium mixture of L-glutamate semialdehyde, 5-hydroxy-L-proline and L-pyrroline-5-carboxylate. Some of the CarB variants catalyse the production of the two C6 epimers of (2S,5S)-6-ethyl-5-carboxymethylproline; product: wild-type enzyme produces a 65:35 mixture of (6R)- and (6S)-epimer); Pectobacterium carotovorum [Hamed 2011]
- ethylmalonyl-CoA + (2S,5S)-carboxymethylproline + CO2 -> CoA + (2S,5S,6S)-6-ethyl-5-carboxymethylproline (the substrate is an equilibrium mixture of L-glutamate semialdehyde, 5-hydroxy-L-proline and L-pyrroline-5-carboxylate. Some of the CarB variants catalyse the production of the two C6 epimers of (2S,5S)-6-ethyl-5-carboxymethylproline; product: wild-type enzyme produces a 65:35 mixture of (6R)- and (6S)-epimer); Pectobacterium carotovorum [Hamed 2011]
- ethylmalonyl-CoA + L-2-aminoadipate semialdehyde -> CoA + (2S,6S,7R)-7-ethyl-carboxymethylpipecolic acid (activity with mutant enzymes W79F, W79F/M108A and W79F/M108V. mutant W79A: epimeric ethylmalonylCoA produces solely (2S,6S,7S)-(2S,6S)-carboxymethylpipecolic acid via reaction of (2R)-ethylmalonyl-CoA, whereas incubation of (2S)-ethylmalonylCoA and L-2-aminoadipate semialdehyde results in no detectable production of 7-ethyl-(2S,6S)-carboxymethylpipecolic acid); Pectobacterium carotovorum [Hamed 2011]
- ethylmalonyl-CoA + L-2-aminoadipate semialdehyde -> CoA + (2S,6S,7S)-7-ethyl-carboxymethylpipecolic acid (activity with mutant enzymes W79F, W79F/M108A and W79F/M108V. mutant W79A: epimeric ethylmalonylCoA produces solely (2S,6S,7S)-(2S,6S)-carboxymethylpipecolic acid via reaction of (2R)-ethylmalonyl-CoA, whereas incubation of (2S)-ethylmalonylCoA and L-2-aminoadipate semialdehyde results in no detectable production of 7-ethyl-(2S,6S)-carboxymethylpipecolic acid); Pectobacterium carotovorum [Hamed 2011]
- malonyl-CoA + (S)-1-pyrroline-5-carboxylate + H2O -> CoA + (2S,5S)-5-carboxymethylproline + CO2; Pectobacterium carotovorum [Gerratana 2004, Hamed 2010]
- malonyl-CoA + (S)-1-pyrroline-5-carboxylate + H2O -> CoA + (2S,5S)-5-carboxymethylproline + CO2 (CarB is a member of the crotonase superfamily of enzymes. In addition to decarboxylation and thioester hydrolysis steps, it catalyzes C-C bond formation leading to a substituted heterocycle. Mechanistic studies show that C-C bond formation by CarB most probably occurs by reaction of P5C with an oxy-anion stabilized enolate, and thioester hydrolysis most probably proceeds by direct attack of an activated water molecule); Pectobacterium carotovorum [Batchelar 2008]
- malonyl-CoA + (S)-1-pyrroline-5-carboxylate + H2O -> CoA + (2S,5S)-5-carboxymethylproline + CO2 (acetyl-CoA is not a substrate); Pectobacterium carotovorum [Sleeman 2004]
- malonyl-CoA + (S)-1-pyrroline-5-carboxylate + H2O -> CoA + (2S,5S)-5-carboxymethylproline + CO2 (the substrate is an equilibrium mixture of L-glutamate semialdehyde, 5-hydroxy-L-proline and L-pyrroline-5-carboxylate); Pectobacterium carotovorum [Hamed 2011]
- malonyl-CoA + L-2-aminopimelate semialdehyde -> CoA + (2S,7S)-7-(carboxymethyl)-azepane-2-carboxylic acid + CO2 (the CarB His229Ala variant is able to form the target compound in a yield of about 3 times higher than that obtained with wild-type CarB); Pectobacterium carotovorum [Hamed 2010]
- malonyl-CoA + L-glutamate-gamma-semialdehyde -> CoA + (2S,5S)-5-carboxymethylproline + CO2 (L-glutamate-gamma-semialdehyde but not D-glutamate-gamma-semialdehyde is a substrate of the enzyme); Pectobacterium carotovorum [Sorensen 2005]
- methylmalonyl-CoA + (2S,5S)-5-carboxymethylproline + CO2 -> CoA + (2S,5S,6R)-6-methyl-5-carboxymethylproline (the substrate is an equilibrium mixture of L-glutamate semialdehyde, 5-hydroxy-L-proline and L-pyrroline-5-carboxylate; product: wild-type enzyme produces a 55:45 mixture of (6R)- and (6S)-epimer); Pectobacterium carotovorum [Hamed 2011]
- methylmalonyl-CoA + (2S,5S)-5-carboxymethylproline + CO2 -> CoA + (2S,5S,6S)-6-methyl-5-carboxymethylproline (the substrate is an equilibrium mixture of L-glutamate semialdehyde, 5-hydroxy-L-proline and L-pyrroline-5-carboxylate; product: wild-type enzyme produces a 55:45 mixture of (6R)- and (6S)-epimer); Pectobacterium carotovorum [Hamed 2011]
- methylmalonyl-CoA + (S)-1-pyrroline-5-carboxylate + H2O -> CoA + (2S,5S)-6-methyl-5-carboxymethylproline + CO2; Pectobacterium carotovorum [Gerratana 2004, Sleeman 2004]
- methylmalonyl-CoA + L-2-aminoadipate semialdehyde -> CoA + (2S,6S,7R)-7-methyl-carboxymethylpipecolic acid (product: wild-type enzyme produces a 66:34 mixture of (7R)- and (7S)-epimer); Pectobacterium carotovorum [Hamed 2011]
- methylmalonyl-CoA + L-2-aminoadipate semialdehyde -> CoA + (2S,6S,7S)-7-methyl-carboxymethylpipecolic acid (product: wild-type enzyme produces a 66:34 mixture of (7R)- and (7S)-epimer); Pectobacterium carotovorum [Hamed 2011]

KM:
- 0.0015 mM for (S)-1-pyrroline-5-carboxylate (pH 7.8, 22°C); Pectobacterium carotovorum [Gerratana 2004]
- 0.0027 mM for malonyl-CoA (pH 7.8, 22°C); Pectobacterium carotovorum [Gerratana 2004]

kcat:
- 1.52 s-1 for (S)-1-pyrroline-5-carboxylate (pH 7.8, 22°C); Pectobacterium carotovorum [Gerratana 2004]
- 1.7 s-1 for malonyl-CoA (pH 7.8, 22°C); Pectobacterium carotovorum [Gerratana 2004]

kcat/KM:
- 630 mM-1 s-1 for malonyl-CoA (pH 7.8, 22°C); Pectobacterium carotovorum [Gerratana 2004]
- 984 mM-1 s-1 for (S)-1-pyrroline-5-carboxylate (pH 7.8, 22°C); Pectobacterium carotovorum [Gerratana 2004]

Specific activity:
- 4 µmol/min/mg (pH 7.5, 37°C); Pectobacterium carotovorum [Sleeman 2004]

Function:
- metabolism (the enzyme is involved in the carbapenem biosynthesis); Pectobacterium carotovorum subsp. carotovorum [Hamed 2019]

Variants:
- H229A (forms the C6 epimers (6R):(6S) of (2S,5S)-6-methyl-5-carboxymethylproline in the ratio of 75:25 compared to wild-type ratio of 55:45); Pectobacterium carotovorum [Hamed 2011]
- H229A (the CarB variant is able to form (2S,7S)-7-(carboxymethyl)-azepane-2-carboxylic acid from malonyl-CoA and L-aminopimelate semialdehyde in a yield of about 3 times higher than that obtained with wild-type CarB); Pectobacterium carotovorum [Hamed 2010]
- M108A (forms the C6 epimers (6R):(6S) of (2S,5S)-6-methyl-5-carboxymethylproline in the ratio of 45:55 compared to wild-type ratio of 55:45); Pectobacterium carotovorum [Hamed 2011]
- M108I (forms the C6 epimers (6R):(6S) of (2S,5S)-6-methyl-5-carboxymethylproline in the ratio of 92:8 compared to wild-type ratio of 55:45); Pectobacterium carotovorum [Hamed 2011]
- M108L (forms the C6 epimers (6R):(6S) of (2S,5S)-6-methyl-5-carboxymethylproline in the ratio of 47:53 compared to wild-type ratio of 55:45. Forms the C6 epimers (6R):(6S) of (2S,5S)-6-ethyl-5-carboxymethylproline in the ratio of 72:18 compared to wild-type ratio of 65:35. Forms the C7 epimers (7R):(7S) of 7-methyl-(2S,6S)-carboxymethylpipecolic acid in the ratio of 60:40 compared to the wild-type ration of 66:34); Pectobacterium carotovorum [Hamed 2011]
- M108V (forms the C6 epimers (6R):(6S) of (2S,5S)-6-methyl-5-carboxymethylproline in the ratio of 95:5 compared to wild-type ratio of 55:45); Pectobacterium carotovorum [Hamed 2011]
- M108V (mutant is able to convert (2S)-methylmalonyl-CoA/L-glutamate semialdehyde/5-hydroxyproline/pyrroline-5-carboxylate to (6R)-6-methyl-(2S,5S)-5-carboxymethylproline); Pectobacterium carotovorum [Hamed 2015]
- Q111N (forms the C6 epimers (6R):(6S) of (2S,5S)-6-methyl-5-carboxymethylproline in the ratio of 70:30 compared to wild-type ratio of 55:45); Pectobacterium carotovorum [Hamed 2011]
- W79A (forms the C6 epimers (6R):(6S) of (2S,5S)-6-methyl-5-carboxymethylproline in the ratio of 16:84 compared to wild-type ratio of 55:45. Forms the C6 epimers (6R):(6S) of (2S,5S)-6-ethyl-5-carboxymethylproline in the ratio of 12:88 compared to wild-type ratio of 65:35. Forms the C7 epimers (7R):(7S) of 7-methyl-(2S,6S)-carboxymethylpipecolic acid in the ratio of 1:99 compared to the wild-type ration of 66:34); Pectobacterium carotovorum [Hamed 2011]
- W79F (forms the C6 epimers (6R):(6S) of (2S,5S)-6-methyl-5-carboxymethylproline in the ratio of 17:83 compared to wild-type ratio of 55:45. Forms the C6 epimers (6R):(6S) of (2S,5S)-6-ethyl-5-carboxymethylproline in the ratio of 32:68 compared to wild-type ratio of 65:35. Forms the C7 epimers (7R):(7S) of 7-methyl-(2S,6S)-carboxymethylpipecolic acid in the ratio of : compared to the wild-type ration of 17:83); Pectobacterium carotovorum [Hamed 2011]
- W79F (mutant is able to convert (2S)-ethylmalonyl-CoA/L-glutamate semialdehyde/5-hydroxyproline/pyrroline-5-carboxylate to (6R)-6-ethyl-(2S,5S)-5-carboxymethylproline); Pectobacterium carotovorum [Hamed 2015]
- W79F/M108A (forms the C6 epimers (6R):(6S) of (2S,5S)-6-methyl-5-carboxymethylproline in the ratio of 11:89 compared to wild-type ratio of 55:45. Forms the C6 epimers (6R):(6S) of (2S,5S)-6-ethyl-5-carboxymethylproline in the ratio of 17:83 compared to wild-type ratio of 65:35. Forms the C7 epimers (7R):(7S) of 7-methyl-(2S,6S)-carboxymethylpipecolic acid in the ratio of 5:95 compared to the wild-type ration of 66:34); Pectobacterium carotovorum [Hamed 2011]
- W79F/M108V (forms the C6 epimers (6R):(6S) of (2S,5S)-6-methyl-5-carboxymethylproline in the ratio of 56:44 compared to wild-type ratio of 55:45. Forms the C6 epimers (6R):(6S) of (2S,5S)-6-ethyl-5-carboxymethylproline in the ratio of 34:66 compared to wild-type ratio of 65:35. Forms the C7 epimers (7R):(7S) of 7-methyl-(2S,6S)-carboxymethylpipecolic acid in the ratio of 24:76 compared to the wild-type ration of 66:34); Pectobacterium carotovorum [Hamed 2011]

Subunits:
- trimer (3 * 27575, calculated from sequence, negative ion electrospray MS, enzyme exists predominantly in a trimeric form); Pectobacterium carotovorum [Sleeman 2004]

Molecular weight:
- 27575 Da (3 * 27575, calculated from sequence, negative ion electrospray MS, enzyme exists predominantly in a trimeric form); Pectobacterium carotovorum [Sleeman 2004]

pH optimum:
- 7.5 (assay at); Pectobacterium carotovorum [Sorensen 2005, Sleeman 2005]
- 7.8 (assay at); Pectobacterium carotovorum [Gerratana 2004]

Temperature optimum:
- 22 °C (assay at); Pectobacterium carotovorum [Gerratana 2004]
- 37 °C (assay at); Pectobacterium carotovorum [Sorensen 2005, Sleeman 2005]

Crystal structure:
- hanging drop vapor diffusion method, crystal structure of CarB in the presence and absence of acetyl-CoA at 2.24 A and 3.15 A resolution. The structures reveal that CarB contains a conserved oxy-anion hole probably required for decarboxylation of malonyl-CoA and stabilization of the resultant enolate; Pectobacterium carotovorum [Sleeman 2005]

Cloning:
- expression in Escherichia coli; Pectobacterium carotovorum [Sleeman 2004, Sleeman 2005]

Application:
- medicine (carboxymethylproline synthases is a biocatalysts for preparing functionalised N-heterocycles in a diastereoselective fashion. The products can be converted into the respective bicyclic beta-lactams of potential application in the semisynthesis of stable beta-lactam antibiotics); Pectobacterium carotovorum [Hamed 2010]
- synthesis (biocatalytic production of bicyclic beta-lactams with three contiguous chiral centres using engineered crotonases. Structurally guided substitutions of wild type carboxymethylproline synthases enable tuning of their C-N and C-C bond forming capacity to produce 5-carboxymethylproline derivatives substituted at C-4 and C-6, from amino acid aldehyde and malonyl-CoA derivatives. Use of tandem enzyme incubations comprising an engineered carboxymethylproline synthase and an alkylmalonyl-CoA forming enzyme (i.e. malonyl-CoA synthetase or crotonyl-CoA carboxylase reductase) can improve stereocontrol and expand the product range. Some of the prepared 4,6-disubstituted-5-carboxymethylproline derivatives are converted to bicyclic beta-lactams by carbapenam synthetase catalysis); Pectobacterium carotovorum subsp. carotovorum [Hamed 2019]
- synthesis (carboxymethylproline synthases is a biocatalysts for preparing functionalised N-heterocycles in a diastereoselective fashion. The products can be converted into the respective bicyclic beta-lactams of potential application in the semisynthesis of stable beta-lactam antibiotics); Pectobacterium carotovorum [Hamed 2010]
- synthesis (coupling of methylmalonyl-CoA epimerase, crotonyl-CoA carboxylase reductase and carboxymethylproline synthase mutants in a three-enzyme one-pot sequential synthesis of functionalised C-5 carboxyalkylprolines starting from crotonyl-CoA and carbon dioxide); Pectobacterium carotovorum [Hamed 2015]

Names used:
- CarB; Pectobacterium carotovorum, Pectobacterium carotovorum subsp. carotovorum [Batchelar 2008, Gerratana 2004, Hamed 2010, Sorensen 2005, Sleeman 2004, Sleeman 2005, McGowan 1996, Hamed 2011, Hamed 2015, Hamed 2019]

References:
[Batchelar 2008] Batchelar, E.T.; Hamed, R.B.; Ducho, C.; Claridge, T.D.; Edelmann, M.J.; Kessler, B.; Schofield, C.J. Thioester hydrolysis and C-C bond formation by carboxymethylproline synthase from the crotonase superfamily (2008), Angew. Chem. Int. Ed. Engl., 47, 9322-93225.
[Gerratana 2004] Gerratana, B.; Arnett, S.O.; Stapon, A.; Townsend, C.A. Carboxymethylproline synthase from Pectobacterium carotorova: a multifaceted member of the crotonase superfamily (2004), Biochemistry, 43, 15936-15945.
[Hamed 2010] Hamed, R.B.; Mecinovic, J.; Ducho, C.; Claridge, T.D.; Schofield. C.J. Carboxymethylproline synthase catalysed syntheses of functionalised N-heterocycles (2010), Chem. Commun. (Camb. ), 46, 1413-1415.
[Sorensen 2005] Sorensen, J.L.; Sleeman, M.C.; Schofield, C.J. Synthesis of deuterium labelled L- and D-glutamate semialdehydes and their evaluation as substrates for carboxymethylproline synthase (CarB) - implications for carbapenem biosynthesis (2005), Chem. Commun. (Camb. ), 7, 1155-1157.
[Sleeman 2004] Sleeman, M.C.; Schofield, C.J. Carboxymethylproline synthase (CarB), an unusual carbon-carbon bond-forming enzyme of the crotonase superfamily involved in carbapenem biosynthesis (2004), J. Biol. Chem., 279, 6730-6736.
[Sleeman 2005] Sleeman, M.C.; Sorensen, J.L.; Batchelar, E.T.; McDonough, M.A.; Schofield, C.J. Structural and mechanistic studies on carboxymethylproline synthase (CarB), a unique member of the crotonase superfamily catalyzing the first step in carbapenem biosynthesis (2005), J. Biol. Chem., 280, 34956-34965.
[McGowan 1996] McGowan, S.J.; Sebaihia, M.; Porter, L.E.; Stewart, G.S.; Williams, P.; Bycroft, B.W.; Salmond, G.P. Analysis of bacterial carbapenem antibiotic production genes reveals a novel beta-lactam biosynthesis pathway (1996), Mol. Microbiol., 22, 415-426.
[Hamed 2011] Hamed, R.B.; Gomez-Castellanos, J.R.; Thalhammer, A.; Harding, D.; Ducho, C.; Claridge, T.D.; Schofield. C.J. Stereoselective C-C bond formation catalysed by engineered carboxymethylproline synthases (2011), Nat. Chem., 3, 365-371.
[Hamed 2015] Hamed, R.B.; Gomez-Castellanos, J.R.; Froese, D.S.; Krysztofinska, E.; Yue, W.W.; Schofield, C.J. Use of methylmalonyl-CoA epimerase in enhancing crotonase stereoselectivity (2015), ChemBioChem, 17, 1-7.
[Hamed 2019] Hamed, R.B.; Gomez-Castellanos, J.R.; Henry, L.; Warhaut, S.; Claridge, T.D.W.; Schofield, C.J. Biocatalytic production of bicyclic ?-lactams with three contiguous chiral centres using engineered crotonases (2019), Commun. Chem., 2, 7 .